NLRP8 (Homo sapiens): relations recorded in Comparative Toxicogenomics Database
This database curates links between chemicals and genes. Its gene-to-gene pairs are inferred by rule, often only because both genes are linked to the same chemical, so the cited papers may not show a direct effect.

NLRP8 is affected by 4,4'-sulfonyldiphenol [PMID 31601247]; CGP 52608 [PMID 28238834]; aflatoxin B1 [PMID 30157460]; benzo[a]pyrene [PMID 27901495, 30157460]; benzo[e]pyrene [PMID 30157460]; crocidolite asbestos [PMID 29523930]; hydrogen peroxide [PMID 21179406]; methapyrilene [PMID 30157460].
NLRP8 is in a complex with RORA.